Molecular action schematic
DKK3 promotes renal fibrosis by increasing MFF-mediated mitochondrial dysfunction in Wnt/β-catenin pathway-dependent manner. Jianling Song, et al. Ren Fail. 2024 Apr 29;46(1). PMC11060011, F8

The molecular action schematic. METTL3 activates the DKK3-mediated TCF4/β-catenin signaling pathway by increasing the m6A modification on DKK3 and promotes the entry of TCF4 and β-catenin into the nucleus to increase MFF transcriptional expression, leading to mitochondrial dysfunction and oxidative stress, thereby causing renal fibrosis

Candidate Homo sapiens genes, from OCR of the figure and alias matching: DKK3, TCF4, METTL3, CTNNB1, MFF
